Target: MEGF6
Organism: Homo sapiens
Identifier: O75095
Protein name: Multiple epidermal growth factor-like domains protein 6

Regulation collected from pathway and interaction resources:
- E2F1 (Transcription factor E2F1) regulates transcription of MEGF6 [HOCOMOCO, PAZAR, DoRothEA confidence C; PMID 21310950]
- ESR2 (Estrogen receptor beta) regulates transcription of MEGF6 [PAZAR; PMID 21235772]
- SMARCA4 (SWI/SNF-related matrix-associated actin-dependent regulator of chromatin subfamily A member 4) regulates transcription of MEGF6 [PAZAR; PMID 19505939]
- Small molecules without a cited paper, each acts on MEGF6: 5328940 [CancerDrugsDB]
- Binding partners, no direction known: ATN1 [HPRD, SPIKE; PMID 16713569]; GFI1B [HPRD, SPIKE; PMID 16713569, 17145710]

Intercellular roles and location: ecm, extracellular, intracellular, ligand, secreted